CACNG6
Organism: Homo sapiens
Identifier: Q9BXT2
Protein name: Voltage-dependent calcium channel gamma-6 subunit

Regulation collected from pathway and interaction resources:
- Signalling regulators without a cited paper, each activates CACNG6: CNR1 [Wang]
- Signalling regulators without a cited paper, each inhibits CACNG6: STX1A [Wang]
- AR (Androgen receptor) regulates transcription of CACNG6 [HTRIdb; PMID 20610535]

Intercellular roles and location: cell surface, ion channel, plasma membrane, transmembrane, transporter